A compound

## Properties
Formula: C21H40N4O12
Exact mass: 540.2643
Mol weight: 540.56

The compound described above: Saccharocin
KEGG compound C17998
Also called: KA-5685; 4''-Deamino-4''-hydroxyapramycin

## Cross-references
CAS: 86630-31-1
PubChem: 96024218
ChEBI: 81449
KNApSAcK: C00018507
NIKKAJI: J139.294H
